EC 1.1.1.276: serine 3-dehydrogenase (NADP(+))

Reaction catalysed:
- L-serine + NADP(+) = aminoacetaldehyde + CO2 + NADPH
Other names: serine 3-dehydrogenase
Comments:
- NAD(+) cannot replace NADP(+) (cf. EC 1.1.1.387).
Class: Oxidoreductases (EC 1.-.-.-) > Acting on the CH-OH group of donors (EC 1.1.-.-) > With NAD(+) or NADP(+) as acceptor (EC 1.1.1.-)
Rhea reactions: L-serine + NADP(+) = aminoacetaldehyde + CO2 + NADPH (RHEA:43620)

Swiss-Prot proteins (8 in 8 organisms):
- Agrobacterium fabrum (strain C58 / ATCC 33970) (Agrobacterium tumefaciens (strain C58)): sdh (Q8U8I2)
- Agrobacterium tumefaciens: sdh (Q9KWN1)
- Escherichia coli (strain K12): ydfG (P39831)
- Escherichia coli O157:H7: ydfG (Q8X505)
- Escherichia coli O6:H1 (strain CFT073 / ATCC 700928 / UPEC): ydfG (Q8FHD2)
- Salmonella typhi: ydfG (P69935)
- Salmonella typhimurium (strain LT2 / SGSC1412 / ATCC 700720): ydfG (P69936)
- Shigella flexneri: ydfG (Q83RE8)
